Toluene degradation in Homo sapiens
Subsystem of Human-GEM, a genome-scale metabolic model of Homo sapiens. It holds 2 reactions and 1 gene.

1. benzaldehyde dehydrogenase (NADP(+)), EC 1.2.1.7
   H2O + NADP+ + benzaldehyde -> benzoate + 2 H+ + NADPH  (cytosol)
   Genes: ALDH3B1

2. benzaldehyde dehydrogenase (NAD(+)), EC 1.2.1.28
   H2O + NAD+ + benzaldehyde -> benzoate + 2 H+ + NADH  (cytosol)
   Genes: ALDH3B1